EC 2.7.11.24: mitogen-activated protein kinase (BRENDA) (part 22 of 24)

Names used (continued):
- MAP kinase; further papers [Hamel 2008, Chen 2010, Yanti 2009, Humphries 2009, Wurz 2010, Hyun 2010, Soegaard-Madsen 2010, Daouti 2009, Lin 2009, Chung 2009, Fahrenholz 2009, Montalban 2010, Chang 2010, Karcher 2009, De 2009b, Peifer 2009, Koch 2010, Ding 2009, Quetglas 2010, Blaha 2010, Faugaret 2009, Xiao 2015, Asif 2014, Andrusiak 2016, Ding 2015]
- MAP kinase; further papers [Leng 2015, Ge 2016, Qin 2018]
- MAP kinase 4; Arabidopsis thaliana [Andreasson 2005]
- MAPK; eukaryota, Mammalia, Homo sapiens, vertebrata, Saccharomyces cerevisiae, Mus musculus, Rattus norvegicus, Sus scrofa, Oryctolagus cuniculus, Canis lupus familiaris, Medicago sativa, Populus trichocarpa, Xenopus laevis, Lymnaea stagnalis, Biomphalaria glabrata, Caenorhabditis elegans, Cucumis sativus, Echinococcus multilocularis, Pisum sativum, Solanum peruvianum, Bos taurus, Musa acuminata, Arabidopsis thaliana, Bipolaris sorokiniana, Pinctada fucata, Nicotiana tabacum [Hunter 1995, Kemp 1994, Adams 2001, Biondi 2003, Ratner 2001, Hsu 2004, Torii 2004, Edmunds 2004, Ravingerova 2003, Jonak 2004, Uddin 2004, Wilsbacher 2006, Nicole 2006, Zhao 2006, Zelck 2007, Westfall 2006, Wolf 2007, Shoresh 2006, Gelmedin 2008, Lee 2008a, Chen 2008, Liu 2008b, Ortiz-Masia 2008, Wurz 2010, Hyun 2010]
- MAPK; further papers [Soegaard-Madsen 2010, Chung 2009, Quetglas 2010, Faugaret 2009, Xiao 2015, Sakurai 2016, Asif 2014, Ma 2014, Bardwell 2015, Andrusiak 2016, Choi 2015, Kang 2015, Leng 2015, Zhang 2018, Ge 2016, Naidu 2016, Rayapuram 2018, Qin 2018]
- MAPK kinase; Homo sapiens [Chang 2009]
- MAPK-activated protein kinase-2; Xenopus laevis [Rouse 1994]
- MAPK1; Rattus norvegicus, Mus musculus, Ovis aries [Xiao 2015, Bardwell 2015, Ni 2015]
- MAPK11; Homo sapiens [Beenstock 2014, Bardwell 2015]
- MAPK12; Homo sapiens [Maisonneuve 2016]
- MAPK14; Homo sapiens [Kumar 2013, Beenstock 2014]
- MAPK2; Mus musculus [Bain 2003]
- MAPK3; Homo sapiens, Ovis aries [Sakurai 2016, Ni 2015]
- MAPK6; Arabidopsis thaliana [Kohoutova 2015]
- MAPK8; Homo sapiens [Bardwell 2015]
- MAPK9; Homo sapiens [Bardwell 2015]
- MAPKAP kinase-2; Xenopus laevis [Rouse 1994]
- MEK; Homo sapiens, Rattus norvegicus [Chang 2009, Fahrenholz 2009, Naidu 2016]
- MEK1/2; Homo sapiens [Daouti 2009, Chung 2009]
- Mek1p; Saccharomyces cerevisiae [Zhu 2000]
- mitogen- and stress-activated kinase 1; Mus musculus [Beck 2009]
- mitogen-activated ERK kinase; Rattus norvegicus [Fahrenholz 2009]
- mitogen-activated kinase; Rattus norvegicus, Homo sapiens, Solanum peruvianum, Mus musculus, Mammalia, Zea mays, Bos taurus [Chen 2010, Kawai 2009, Yanti 2009, Humphries 2009, Wurz 2010, Hyun 2010, Soegaard-Madsen 2010, Daouti 2009, Lin 2009, Chung 2009, Fahrenholz 2009, Montalban 2010, Chang 2010, Karcher 2009, De 2009b, Peifer 2009, Koch 2010, Ding 2009, Quetglas 2010, Blaha 2010, Faugaret 2009]
- mitogen-activated protein kinase; Xenopus laevis, Fusarium solani, Homo sapiens, Populus trichocarpa, Lymnaea stagnalis, Biomphalaria glabrata, Saccharomyces cerevisiae, Echinococcus multilocularis, Caenorhabditis elegans, Cucumis sativus, Rattus norvegicus, Zea mays, Arabidopsis thaliana [Posada 1992, Li 1997, Uddin 2004, Wilsbacher 2006, Nicole 2006, Zelck 2007, Westfall 2006, Spiliotis 2006, Wolf 2007, Shoresh 2006, Tao 2007, Montalban 2008, Chang 2010, Ding 2009, Blaha 2010, Kohoutova 2015]
- mitogen-activated protein kinase 1; Mus musculus, Homo sapiens, Ovis aries [Ershler 1993, Owaki 1992, Gonzalez 1992, Canagarajah 1997, Zhang 1994, Payne 1991, Her 1991, Boulton 1991b, Ni 2015]
- mitogen-activated protein kinase 10; Homo sapiens, Mus musculus [Gupta 1996, Mohit 1995, Ito 1999, Yang 1997a, Martin 1996]
- mitogen-activated protein kinase 11; Homo sapiens [Dunham 1999, Kumar 1997, Goedert 1997, Enslen 1998, Stein 1997, Jiang 1996]
- mitogen-activated protein kinase 13; Homo sapiens, Rattus norvegicus, Pan troglodytes [Knebel 2001, Hu 1999, Herbison 1999, Hale 1999, Wang 1997a, Kumar 1997, Jiang 1997, Goedert 1997]
- mitogen-activated protein kinase 14; Mus musculus, Pan troglodytes [Ershler 1993, Herbison 1999, Derijard 1995, Wang 1997b, Han 1994]
- mitogen-activated protein kinase 14A; Drosophila melanogaster [Adams 2000, Biggs 1992, Han 1998a, Han 1998b]
- mitogen-activated protein kinase 14B; Drosophila melanogaster, Danio rerio, Cyprinus carpio [Adams 2000, Ashburner 1999, Adachi-Yamada 1999, Han 1998a, Fujii 2000, Hashimoto 2000]
- mitogen-activated protein kinase 2; Xenopus laevis [Rouse 1994]
- mitogen-activated protein kinase 20; Solanum lycopersicum [Chen 2018]
- mitogen-activated protein kinase 3; Rattus norvegicus, Homo sapiens, Ovis aries [Boulton 1991a, Yung 2000, Marquardt 1992, Seger 1991, De Miguel 1991, Boulton 1990, Charest 1993, Ni 2015]
- mitogen-activated protein kinase 4; Homo sapiens [Gonzalez 1992]
- mitogen-activated protein kinase 6; Rattus norvegicus, Homo sapiens, Mus musculus, Arabidopsis thaliana [Boulton 1991b, Meloche 1996, Turgeon 2000, Han 2014, Kohoutova 2015]
- mitogen-activated protein kinase 7; Homo sapiens [Zhou 1995, Lee 1995]

References:
[Adams 2000] Adams, M.D.; Celniker, S.E.; Holt, R.A.; Evans, C.A.; Gocayne, J.D.; et al. The genome sequence of Drosophila melanogaster (2000), Science, 287, 2185-2195.
[Boulton 1991a] Boulton, T.G.; Gregory, J.S.; Cobb, M.H. Purification and properties of extracellular signal-regulated kinase 1, an insulin-stimulated microtubule-associated protein 2 kinase (1991), Biochemistry, 30, 278-286.
[Hunter 1995] Hunter, T. Protein kinases and phosphatases: the yin and yang of protein phosphorylation and signaling (1995), Cell, 80, 225-236.
[Kemp 1994] Kemp, B.E.; Parker, M.W.; Hu, S.; Tiganis, T.; House, C. Substrate and pseudosubstrate interactions with protein kinases: determinants of specificity (1994), Trends Biochem. Sci., 19, 440-444.
[Adams 2001] Adams, J.A. Kinetic and catalytic mechanisms of protein kinases (2001), Chem. Rev., 101, 2271-2290.
[Dunham 1999] Dunham, I.; Shimizu, N.; Roe, B.A.; Chissoe, S.; Hunt, A.R.; Collins, J.E.; Bruskiewich, R.; Beare, D.M.; Clamp, M.; Smink, L.J.; Ainscough, R.; Almeida, J.P.; Babbage, A.; Bagguley, C.; Bailey, J.; Barlow, K.; Bates, K.N.; Beasley, O.; Bird, C.P.; Blakey, S.; Bridgeman, A.M.; Buck, D.; Burgess, J.; Burrill, W.D.; O'Brien, K.P.; et al. The DNA sequence of human chromosome 22 (1999), Nature, 402, 489-495.
[Biggs 1992] Biggs, W.H.; Zipursky, S.L. Primary structure, expression, and signal-dependent tyrosine phosphorylation of a Drosophila homolog of extracellular signal-regulated kinase (1992), Proc. Natl. Acad. Sci. USA, 89, 6295-6299.
[Ershler 1993] Ershler, M.; Nagorskaya, T.V.; Visser, J.W.; Belyavsky, A.V. Novel CDC2-related protein kinases produced in murine hematopoietic stem cells (1993), Gene, 124, 305-306.
[Knebel 2001] Knebel, A.; Morrice, N.; Cohen, P. A novel method to identify protein kinase substrates: eEF2 kinase is phosphorylated and inhibited by SAPK4/p38delta (2001), EMBO J., 20, 4360-4369.
[Hu 1999] Hu, M.C.; Wang, Y.P.; Mikhail, A.; Qiu, W.R.; Tan, T.H. Murine p38-delta mitogen-activated protein kinase, a developmentally regulated protein kinase that is activated by stress and proinflammatory cytokines (1999), J. Biol. Chem., 274, 7095-7102.
[Herbison 1999] Herbison, C.E.; Sayer, D.C.; Bellgard, M.; Allcock, R.J.; Christiansen, F.T.; Price, P. Structure and polymorphism of two stress-activated protein kinase genes centromeric of the MH: SAPK2a and SAPK4 (1999), DNA Seq., 10, 229-243.
[Hale 1999] Hale, K.K.; Trollinger, D.; Rihanek, M.; Manthey, C.L. Differential expression and activation of p38 mitogen-activated protein kinase alpha, beta, gamma, and delta in inflammatory cell lineages (1999), J. Immunol., 162, 4246-4252.
[Wang 1997a] Wang, X.S.; Diener, K.; Manthey, C.L.; Wang, S.; Rosenzweig, B.; Bray, J.; Delaney, J.; Cole, C.N.; Chan-Hui, P.Y.; Mantlo, N.; Lichenstein, H.S.; Zukowski, M.; Yao, Z. Molecular cloning and characterization of a novel p38 mitogen-activated protein kinase (1997), J. Biol. Chem., 272, 23668-23674.
[Kumar 1997] Kumar, S.; McDonnell, P.C.; Gum, R.J.; Hand, A.T.; Lee, J.C.; Young, P.R. Novel homologues of CSBP/p38 MAP kinase: activation, substrate specificity and sensitivity to inhibition by pyridinyl imidazoles (1997), Biochem. Biophys. Res. Commun., 235, 533-538.
[Jiang 1997] Jiang, Y.; Gram, H.; Zhao, M.; New, L.; Gu, J.; Feng, L.; Di Padova, F.; Ulevitch, R.J.; Han, J. Characterization of the structure and function of the fourth member of p38 group mitogen-activated protein kinases, p38delta (1997), J. Biol. Chem., 272, 30122-30128.
[Goedert 1997] Goedert, M.; Cuenda, A.; Craxton, M.; Jakes, R.; Cohen, P. Activation of the novel stress-activated protein kinase SAPK4 by cytokines and cellular stresses is mediated by SKK3 (MKK6); comparison of its substrate specificity with that of other SAP kinases (1997), EMBO J., 16, 3563-3571.
[Ashburner 1999] Ashburner, M.; Misra, S.; Roote, J.; et al. An exploration of the sequence of a 2.9-Mb region of the genome of Drosophila melanogaster: the Adh region (1999), Genetics, 153, 179-219.
[Adachi-Yamada 1999] Adachi-Yamada, T.; Nakamura, M.; Irie, K.; Tomoyasu, Y.; Sano, Y.; Mori, E.; Goto, S.; Ueno, N.; Nishida, Y.; Matsumoto, K. P38 mitogen-activated protein kinase can be involved in transforming growth factor beta superfamily signal transduction in Drosophila wing morphogenesis (1999), Mol. Cell. Biol., 19, 2322-2329.
[Han 1998a] Han, Z.S.; Enslen, H.; Hu, X.; Meng, X.; Wu, I.H.; Barrett, T.; Davis, R.J.; Ip, Y.T. A conserved p38 mitogen-activated protein kinase pathway regulates Drosophila immunity gene expression (1998), Mol. Cell. Biol., 18, 3527-3539.
[Han 1998b] Han, S.J.; Choi, K.Y.; Brey, P.T.; Lee, W.J. Molecular cloning and characterization of a Drosophila p38 mitogen-activated protein kinase (1998), J. Biol. Chem., 273, 369-374.
[Yung 2000] Yung, Y.; Yao, Z.; Hanoch, T.; Seger, R. ERK1b, a 46-kDa ERK isoform that is differentially regulated by MEK (2000), J. Biol. Chem., 275, 15799-15808.
[Marquardt 1992] Marquardt, B.; Stabel, S. Sequence of a rat cDNA encoding the ERK1-MAP kinase (1992), Gene, 120, 297-299.
[Seger 1991] Seger, R.; Ahn, N.G.; Boulton, T.G.; Yancopoulos, G.D.; Panayotatos, N.; Radziejewska, E.; Ericsson, L.; Bratlien, R.L.; Cobb, M.H.; Krebs, E.G. Microtubule-associated protein 2 kinases, ERK1 and ERK2, undergo autophosphorylation on both tyrosine and threonine residues: implications for their mechanism of activation (1991), Proc. Natl. Acad. Sci. USA, 88, 6142-6146.
[De Miguel 1991] De Miguel, C.; Kligman, D.; Patel, J.; Detera-Wadleigh, S.D. Molecular analysis of microtubule-associated protein-2 kinase cDNA from mouse and rat brain (1991), DNA Cell Biol., 10, 505-514.
[Boulton 1990] Boulton, T.G.; Yancopoulos, G.D.; Gregory, J.S.; Slaughter, C.; Moomaw, C.; Hsu, J.; Cobb, M.H. An insulin-stimulated protein kinase similar to yeast kinases involved in cell cycle control (1990), Science, 249, 64-67.
[Posada 1992] Posada, J.; Cooper, J.A. Requirements for phosphorylation of MAP kinase during meiosis in Xenopus oocytes (1992), Science, 255, 212-215.
[Charest 1993] Charest, D.L.; Mordret, G.; Harder, K.W.; Jirik, F.; Pelech, S.L. Molecular cloning, expression, and characterization of the human mitogen-activated protein kinase p44erk1 (1993), Mol. Cell. Biol., 13, 4679-4690.
[Owaki 1992] Owaki, H.; Makar, R.; Boulton, T.G.; Cobb, M.H.; Geppert, T.D. Extracellular signal-regulated kinases in T cells: characterization of human ERK1 and ERK2 cDNAs (1992), Biochem. Biophys. Res. Commun., 182, 1416-1422.
[Gonzalez 1992] Gonzalez, F.A.; Raden, D.L.; Rigby, M.R.; Davis, R.J. Heterogeneous expression of four MAP kinase isoforms in human tissues (1992), FEBS Lett., 304, 170-178.
[Canagarajah 1997] Canagarajah, B.J.; Khokhlatchev, A.; Cobb, M.H.; Goldsmith, E.J. Activation mechanism of the MAP kinase ERK2 by dual phosphorylation (1997), Cell, 90, 859-869.
[Zhang 1994] Zhang, F.; Strand, A.; Robbins, D.; Cobb, M.H.; Goldsmith, E.J. Atomic structure of the MAP kinase ERK2 at 2.3 A resolution (1994), Nature, 367, 704-711.
[Payne 1991] Payne, D.M.; Rossomando, A.J.; Martino, P.; Erickson, A.K.; Her, J.H.; Shabanowitz, J.; Hunt, D.F.; Weber, M.J.; Sturgill, T.W. Identification of the regulatory phosphorylation sites in pp42/mitogen-activated protein kinase (MAP kinase) (1991), EMBO J., 10, 885-892.
[Her 1991] Her, J.H.; Wu, J.; Rall, T.B.; Sturgill, T.W.; Weber, M.J. Sequence of pp42/MAP kinase, a serine/threonine kinase regulated by tyrosine phosphorylation (1991), Nucleic Acids Res., 19, 3743.
[Boulton 1991b] Boulton, T.G.; Nye, S.H.; Robbins, D.J.; Ip, N.Y.; Radziejewska, E.; Morgenbesser, S.D.; DePinho, R.A.; Panayotatos, N.; Cobb, M.H.; Yancopoulos, G.D. ERKs: a family of protein-serine/threonine kinases that are activated and tyrosine phosphorylated in response to insulin and NGF (1991), Cell, 65, 663-675.
[Gupta 1996] Gupta, S.; Barrett, T.; Whitmarsh, A.J.; Cavanagh, J.; Sluss, H.K.; Derijard, B.; Davis, R.J. Selective interaction of JNK protein kinase isoforms with transcription factors (1996), EMBO J., 15, 2760-2770.
[Derijard 1995] Derijard, B.; Raingeaud, J.; Barrett, T.; Wu, I.H.; Han, J.; Ulevitch, R.J.; Davis, R.J. Independent human MAP-kinase signal transduction pathways defined by MEK and MKK isoforms (1995), Science, 267, 682-685.
[Wang 1997b] Wang, Z.; Harkins, P.C.; Ulevitch, R.J.; Han, J.; Cobb, M.H.; Goldsmith, E.J. The structure of mitogen-activated protein kinase p38 at 2.1-A resolution (1997), Proc. Natl. Acad. Sci. USA, 94, 2327-2332.
[Han 1994] Han, J.; Lee, J.D.; Bibbs, L.; Ulevitch, R.J. A MAP kinase targeted by endotoxin and hyperosmolarity in mammalian cells (1994), Science, 265, 808-811.
[Rouse 1994] Rouse, J.; Cohen, P.; Trigon, S.; Morange, M.; Alonso-Llamazares, A.; Zamanillo, D.; Hunt, T.; Nebreda, A.R. A novel kinase cascade triggered by stress and heat shock that stimulates MAPKAP kinase-2 and phosphorylation of the small heat shock proteins (1994), Cell, 78, 1027-1037.
[Mohit 1995] Mohit, A.A.; Martin, J.H.; Miller, C.A. P493F12 kinase: a novel MAP kinase expressed in a subset of neurons in the human nervous system (1995), Neuron, 14, 67-78.
[Li 1997] Li, D.; Rogers, L.; Kolattukudy, P.E. Cloning and expression of cDNA encoding a mitogen-activated protein kinase from a phytopathogenic filamentous fungus (1997), Gene, 195, 161-166.
[Zhou 1995] Zhou, G.; Bao, Z.Q.; Dixon, J.E. Components of a new human protein kinase signal transduction pathway (1995), J. Biol. Chem., 270, 12665-12669.
[Lee 1995] Lee, J.D.; Ulevitch, R.J.; Han, J. Primary structure of BMK1: a new mammalian map kinase (1995), Biochem. Biophys. Res. Commun., 213, 715-724.
[Enslen 1998] Enslen, H.; Raingeaud, J.; Davis, R.J. Selective activation of p38 mitogen-activated protein (MAP) kinase isoforms by the MAP kinase kinases MKK3 and MKK6 (1998), J. Biol. Chem., 273, 1741-1748.
[Stein 1997] Stein, B.; Yang, M.X.; Young, D.B.; Janknecht, R.; Hunter, T.; Murray, B.W.; Barbosa, M.S. P38-2, a novel mitogen-activated protein kinase with distinct properties (1997), J. Biol. Chem., 272, 19509-19517.
[Jiang 1996] Jiang, Y.; Chen, C.; Li, Z.; Guo, W.; Gegner, J.A.; Lin, S.; Han, J. Characterization of the structure and function of a new mitogen-activated protein kinase (p38beta) (1996), J. Biol. Chem., 271, 17920-17926.
[Meloche 1996] Meloche, S.; Beatty, B.G.; Pellerin, J. Primary structure, expression and chromosomal locus of a human homolog of rat ERK3 (1996), Oncogene, 13, 1575-1579.
[Turgeon 2000] Turgeon, B.; Saba-El-Leil, M.K.; Meloche, S. Cloning and characterization of mouse extracellular-signal-regulated protein kinase 3 as a unique gene product of 100 kDa (2000), Biochem. J., 346, 169-175.
[Ito 1999] Ito, M.; Yoshioka, K.; Akechi, M.; Yamashita, S.; Takamatsu, N.; Sugiyama, K.; Hibi, M.; Nakabeppu, Y.; Shiba, T.; Yamamoto, K.I. JSAP1, a novel jun N-terminal protein kinase (JNK)-binding protein that functions as a Scaffold factor in the JNK signaling pathway (1999), Mol. Cell. Biol., 19, 7539-7548.
[Yang 1997a] Yang, D.D.; Kuan, C.Y.; Whitmarsh, A.J.; Rincon, M.; Zheng, T.S.; Davis, R.J.; Rakic, P.; Flavell, R.A. Absence of excitotoxicity-induced apoptosis in the hippocampus of mice lacking the Jnk3 gene (1997), Nature, 389, 865-870.
[Martin 1996] Martin, J.H.; Mohit, A.A.; Miller, C.A. Developmental expression in the mouse nervous system of the p493F12 SAP kinase (1996), Brain Res. Mol. Brain Res., 35, 47-57.
[Fujii 2000] Fujii, R.; Yamashita, S.; Hibi, M.; Hirano, T. Asymmetric p38 activation in zebrafish: its possible role in symmetric and synchronous cleavage (2000), J. Cell. Biol., 150, 1335-1348.
[Hashimoto 2000] Hashimoto, H.; Fukuda, M.; Matsuo, Y.; Yokoyama, Y.; Nishida, E.; Toyohara, H.; Sakaguchi, M. Identification of a nuclear export signal in MKK6, an activator of the carp p38 mitogen-activated protein kinases (2000), Eur. J. Biochem., 267, 4362-4371.
[Bain 2003] Bain, J.; McLauchlan, H.; Elliott, M.; Cohen, P. The specificities of protein kinase inhibitors: an update (2003), Biochem. J., 371, 199-204.
[Biondi 2003] Biondi, R.M.; Nebreda, A.R. Signalling specificity of Ser/Thr protein kinases through docking-site-mediated interactions (2003), Biochem. J., 372, 1-13.
[Ratner 2001] Ratner, A.J.; Bryan, R.; Weber, A.; Nguyen, S.; Barnes, D.; Pitt, A.; Gelber, S.; Cheung, A.; Prince, A. Cystic fibrosis pathogens activate Ca2+-dependent mitogen-activated protein kinases signaling pathways in airway epithelial cells (2001), J. Biol. Chem., 276, 19267-19275.
[Zhu 2000] Zhu, H.; Klemic, J.F.; Chang, S.; Bertone, P.; Casamayor, A.; Klemic, K.G.; Smith, D.; Gerstein, M.; Reed, M.A.; Snyder, M. Analysis of yeast protein kinases using protein chips (2000), Nat. Genet., 26, 283-289.
[Hsu 2004] Hsu, C.Y.; Bristow, R.; Cha, M.S.; Wang, B.G.; Ho, C.L.; Kurman, R.J.; Wang, T.L.; Shih Ie, M. Characterization of active mitogen-activated protein kinase in ovarian serous carcinomas (2004), Clin. Cancer Res., 10, 6432-6436.
[Andreasson 2005] Andreasson, E.; Jenkins, T.; Brodersen, P.; Thorgrimsen, S.; Petersen, N.H.; Zhu, S.; Qiu, J.L.; Micheelsen, P.; Rocher, A.; Petersen, M.; Newman, M.A.; Bjorn Nielsen, H.; Hirt, H.; Somssich, I.; Mattsson, O.; Mundy, J. The MAP kinase substrate MKS1 is a regulator of plant defense responses (2005), EMBO J., 24, 2579-2589.
[Torii 2004] Torii, S.; Nakayama, K.; Yamamoto, T.; Nishida, E. Regulatory mechanisms and function of ERK MAP kinases (2004), J. Biochem., 136, 557-561.
[Edmunds 2004] Edmunds, J.W.; Mahadevan, L.C. MAP kinases as structural adaptors and enzymatic activators in transcription complexes (2004), J. Cell Sci., 117, 3715-3723.
[Ravingerova 2003] Ravingerova, T.; Barancik, M.; Strniskova, M. Mitogen-activated protein kinases: a new therapeutic target in cardiac pathology (2003), Mol. Cell. Biochem., 247, 127-138.
[Jonak 2004] Jonak, C.; Nakagami, H.; Hirt, H. Heavy metal stress. Activation of distinct mitogen-activated protein kinase pathways by copper and cadmium (2004), Plant Physiol., 136, 3276-3283.
[Uddin 2004] Uddin, S.; Ah-Kang, J.; Ulaszek, J.; Mahmud, D.; Wickrema, A. Differentiation stage-specific activation of p38 mitogen-activated protein kinase isoforms in primary human erythroid cells (2004), Proc. Natl. Acad. Sci. USA, 101, 147-152.
[Wilsbacher 2006] Wilsbacher, J.L.; Juang, Y.C.; Khokhlatchev, A.V.; Gallagher, E.; Binns, D.; Goldsmith, E.J.; Cobb, M.H. Characterization of mitogen-activated protein kinase (MAPK) dimers (2006), Biochemistry, 45, 13175-13182.
[Nicole 2006] Nicole, M.C.; Hamel, L.P.; Morency, M.J.; Beaudoin, N.; Ellis, B.E.; Seguin, A. MAP-ping genomic organization and organ-specific expression profiles of poplar MAP kinases and MAP kinase kinases (2006), BMC Genet., 7, 223.
[Zhao 2006] Zhao, Y.; Chen, R.H. Mps1 phosphorylation by MAP kinase is required for kinetochore localization of spindle-checkpoint proteins (2006), Curr. Biol., 16, 1764-1769.
[Zelck 2007] Zelck, U.E.; Gege, B.E.; Schmid, S. Specific inhibitors of mitogen-activated protein kinase and PI3-K pathways impair immune responses by hemocytes of trematode intermediate host snails (2007), Dev. Comp. Immunol., 31, 321-331.
[Westfall 2006] Westfall, P.J.; Thorner, J. Analysis of mitogen-activated protein kinase signaling specificity in response to hyperosmotic stress: use of an analog-sensitive HOG1 allele (2006), Eukaryot. Cell, 5, 1215-1228.
[Spiliotis 2006] Spiliotis, M.; Konrad, C.; Gelmedin, V.; Tappe, D.; Brueckner, S.; Moesch, H.U.; Brehm, K. Characterisation of EmMPK1, an ERK-like MAP kinase from Echinococcus multilocularis which is activated in response to human epidermal growth factor (2006), Int. J. Parasitol., 36, 1097-1112.
[Wolf 2007] Wolf, M.; Nunes, F.; Henkel, A.; Heinick, A.; Paul, R.J. The MAP kinase JNK-1 of Caenorhabditis elegans: Location, activation, and influences over temperature-dependent insulin-like signaling, stress responses, and fitness (2007), J. Cell. Physiol., 214, 721-729.
[Shoresh 2006] Shoresh, M.; Gal-On, A.; Leibman, D.; Chet, I. Characterization of a mitogen-activated protein kinase gene from cucumber required for trichoderma-conferred plant resistance (2006), Plant Physiol., 142, 1169-1179.
[Tao 2007] Tao, X.; Tong, L. Crystal structure of the MAP kinase binding domain and the catalytic domain of human MKP5 (2007), Protein Sci., 16, 880-886.
[Gelmedin 2008] Gelmedin, V.; Caballero-Gamiz, R.; Brehm, K. Characterization and inhibition of a p38-like mitogen-activated protein kinase (MAPK) from Echinococcus multilocularis: antiparasitic activities of p38 MAPK inhibitors (2008), Biochem. Pharmacol., 76, 1068-1081.
[Montalban 2008] Montalban, A.G.; Boman, E.; Chang, C.D.; Ceide, S.C.; Dahl, R.; Dalesandro, D.; Delaet, N.G.; Erb, E.; Gibbs, A.; Kahl, J.; Kessler, L.; Lundstroem, J.; Miller, S.; Nakanishi, H.; Roberts, E.; Saiah, E.; Sullivan, R.; Wang, Z.; Larson, C.J. Reverse alpha-ketoamide-based p38 MAP kinase inhibitors (2008), Bioorg. Med. Chem. Lett., 18, 5456-5459.
[Lee 2008a] Lee, P.Y.; Tsai, P.S.; Huang, Y.H.; Huang, C.J. Inhibition of toll-like receptor-4, nuclear factor-kappaB and mitogen-activated protein kinase by lignocaine may involve voltage-sensitive sodium channels (2008), Clin. Exp. Pharmacol. Physiol., 35, 1052-1058.
[Chen 2008] Chen, L.; Liu, L.; Huang, S. Cadmium activates the mitogen-activated protein kinase (MAPK) pathway via induction of reactive oxygen species and inhibition of protein phosphatases 2A and 5 (2008), Free Radic. Biol. Med., 45, 1035-1044.
[Liu 2008b] Liu, W.; Liang, Q.; Balzar, S.; Wenzel, S.; Gorska, M.; Alam, R. Cell-specific activation profile of extracellular signal-regulated kinase 1/2, Jun N-terminal kinase, and p38 mitogen-activated protein kinases in asthmatic airways (2008), J. Allergy Clin. Immunol., 121, 893-902.e2.
[Ortiz-Masia 2008] Ortiz-Masia, D.; Perez-Amador, M.A.; Carbonell, P.; Aniento, F.; Carbonell, J.; Marcote, M.J. Characterization of PsMPK2, the first C1 subgroup MAP kinase from pea (Pisum sativum L.) (2008), Planta, 227, 1333-1342.
[Hamel 2008] Hamel, M.G.; Ajmo, J.M.; Leonardo, C.C.; Zuo, F.; Sandy, J.D.; Gottschall, P.E. Multimodal signaling by the ADAMTSs (a disintegrin and metalloproteinase with thrombospondin motifs) promotes neurite extension (2008), Exp. Neurol., 210, 428-440.
[Chang 2009] Chang, C.H.; Yu, F.Y.; Wang, L.T.; Lin, Y.S.; Liu, B.H. Activation of ERK and JNK signaling pathways by mycotoxin citrinin in human cells (2009), Toxicol. Appl. Pharmacol., 237, 281-287.
[Chen 2010] Chen, B.; Ma, Y.; Meng, R.; Xiong, Z.; Zhang, C.; Chen, G.; Zhang, A.; Dong, Y. MG132, a proteasome inhibitor, attenuates pressure-overload-induced cardiac hypertrophy in rats by modulation of mitogen-activated protein kinase signals (2010), Acta Biochim. Biophys. Sin. (Shanghai), 42, 253-258.
[Kawai 2009] Kawai, K.; Saito, A.; Sudo, T.; Osada, H. A p38 mitogen-activated protein kinase inhibitor screening method using growth recovery of Escherichia coli as an index (2009), Anal. Biochem., 388, 128-133.
[Beck 2009] Beck, I.M.; Berghe, W.V.; Gerlo, S.; Bougarne, N.; Vermeulen, L.; De Bosscher, K.; Haegeman, G. Glucocorticoids and mitogen- and stress-activated protein kinase 1 inhibitors: possible partners in the combat against inflammation (2009), Biochem. Pharmacol., 77, 1194-1205.
[Yanti 2009] Yanti, H.K.; Lee, M.; Kim, D.; Hwang, J.K. Inhibitory effect of panduratin A on c-Jun N-terminal kinase and activator protein-1 signaling involved in Porphyromonas gingivalis supernatant-stimulated matrix metalloproteinase-9 expression in human oral epidermoid cells (2009), Biol. Pharm. Bull., 32, 1770-1775.
[Humphries 2009] Humphries, P.S.; Lafontaine, J.A.; Agree, C.S.; Alexander, D.; Chen, P.; Do, Q.Q.; Li, L.Y.; Lunney, E.A.; Rajapakse, R.J.; Siegel, K.; Timofeevski, S.L.; Wang, T.; Wilhite, D.M. Synthesis and SAR of 4-substituted-2-aminopyrimidines as novel c-Jun N-terminal kinase (JNK) inhibitors (2009), Bioorg. Med. Chem. Lett., 19, 2099-2102.
[Wurz 2010] Wurz, R.P.; Pettus, L.H.; Henkle, B.; Sherman, L.; Plant, M.; Miner, K.; McBride, H.J.; Wong, L.M.; Saris, C.J.; Lee, M.R.; Chmait, S.; Mohr, C.; Hsieh, F.; Tasker, A.S. Part 2: Structure-activity relationship (SAR) investigations of fused pyrazoles as potent, selective and orally available inhibitors of p38alpha mitogen-activated protein kinase (2010), Bioorg. Med. Chem. Lett., 20, 1680-1684.
[Hyun 2010] Hyun, T.K.; Havlicek, L.; Strnad, M.; Roitsch, T. Trisubstituted purines are useful tools for developing potent plant mitogen-activated protein kinase inhibitors (2010), Biosci. Biotechnol. Biochem., 74, 553-557.
[Soegaard-Madsen 2010] Soegaard-Madsen, L.; Johansen, C.; Iversen, L.; Kragballe, K. Adalimumab therapy rapidly inhibits p38 mitogen-activated protein kinase activity in lesional psoriatic skin preceding clinical improvement (2010), Br. J. Dermatol., 162, 1216-1223.
[Daouti 2009] Daouti, S.; Wang, H.; Li, W.H.; Higgins, B.; Kolinsky, K.; Packman, K.; Specian, A.; Kong, N.; Huby, N.; Wen, Y.; Xiang, Q.; Podlaski, F.J.; He, Y.; Fotouhi, N.; Heimbrook, D.; Niu, H. Characterization of a novel mitogen-activated protein kinase kinase 1/2 inhibitor with a unique mechanism of action for cancer therapy (2009), Cancer Res., 69, 1924-1932.
[Lin 2009] Lin, H.Y.; Shen, S.C.; Lin, C.W.; Wu, M.S.; Chen, Y.C. Cobalt protoporphyrin inhibition of lipopolysaccharide or lipoteichoic acid-induced nitric oxide production via blocking c-Jun N-terminal kinase activation and nitric oxide enzyme activity (2009), Chem. Biol. Interact., 180, 202-210.
[Chung 2009] Chung, E.J.; Brown, A.P.; Asano, H.; Mandler, M.; Burgan, W.E.; Carter, D.; Camphausen, K.; Citrin, D. In vitro and in vivo radiosensitization with AZD6244 (ARRY-142886), an inhibitor of mitogen-activated protein kinase/extracellular signal-regulated kinase 1/2 kinase (2009), Clin. Cancer Res., 15, 3050-3057.
[Fahrenholz 2009] Fahrenholz, M.; Real, R.; Kueken, A.; Saxena, A.; Orzechowski, H.D. Single low-dose administration of pharmacological inhibitor of mitogen-activated ERK kinase to the adventitia of the injured rat carotid artery suppresses neointima formation and inhibits nuclear ERK signaling (2009), Eur. J. Pharmacol., 617, 90-96.
[Montalban 2010] Montalban, A.G.; Boman, E.; Chang, C.D.; Ceide, S.C.; Dahl, R.; Dalesandro, D.; Delaet, N.G.; Erb, E.; Ernst, J.; Gibbs, A.; Kahl, J.; Kessler, L.; Lundstroem, J.; Miller, S.; Nakanishi, H.; Roberts, E.; Saiah, E.; Sullivan, R.; Wang, Z.; Larson, C.J. KR-003048, a potent, orally active inhibitor of p38 mitogen-activated protein kinase (2010), Eur. J. Pharmacol., 632, 93-102.
[Chang 2010] Chang, Y.; Wang, S.J. Hypericin, the active component of St. Johns wort, inhibits glutamate release in the rat cerebrocortical synaptosomes via a mitogen-activated protein kinase-dependent pathway (2010), Eur. J. Pharmacol., 634, 53-61.
[Karcher 2009] Karcher, S.C.; Laufer, S.A. Aza-analogue dibenzepinone scaffolds as p38 mitogen-activated protein kinase inhibitors: design, synthesis, and biological data of inhibitors with improved physicochemical properties (2009), J. Med. Chem., 52, 1778-1782.
[De 2009b] De, S.K.; Stebbins, J.L.; Chen, L.H.; Riel-Mehan, M.; Machleidt, T.; Dahl, R.; Yuan, H.; Emdadi, A.; Barile, E.; Chen, V.; Murphy, R.; Pellecchia, M. Design, synthesis, and structure-activity relationship of substrate competitive, selective, and in vivo active triazole and thiadiazole inhibitors of the c-Jun N-terminal kinase (2009), J. Med. Chem., 52, 1943-1952.
[Peifer 2009] Peifer, C.; Abadleh, M.; Bischof, J.; Hauser, D.; Schattel, V.; Hirner, H.; Knippschild, U.; Laufer, S. 3,4-Diaryl-isoxazoles and -imidazoles as potent dual inhibitors of p38alpha mitogen activated protein kinase and casein kinase 1delta (2009), J. Med. Chem., 52, 7618-7630.
[Koch 2010] Koch, P.; Jahns, H.; Schattel, V.; Goettert, M.; Laufer, S. Pyridinylquinoxalines and pyridinylpyridopyrazines as lead compounds for novel p38 alpha mitogen-activated protein kinase inhibitors (2010), J. Med. Chem., 53, 1128-1137.
[Ding 2009] Ding, H.; Zhang, A.; Wang, J.; Lu, R.; Zhang, H.; Zhang, J.; Jiang, M. Identity of an ABA-activated 46 kDa mitogen-activated protein kinase from Zea mays leaves: partial purification, identification and characterization (2009), Planta, 230, 239-251.
[Quetglas 2010] Quetglas, M.D.; Adona, P.R.; de Bem, T.H.; Pires, P.R.; Leal, C.L. Effect of cyclin-dependent kinase (CDK) inhibition on expression, localization and activity of maturation promoting factor (MPF) and mitogen activated protein kinase (MAPK) in bovine oocytes (2010), Reprod. Domest. Anim., 45, 1074-1081.
[Blaha 2010] Blaha, L.; Babica, P.; Hilscherova, K.; Upham, B.L. Inhibition of gap-junctional intercellular communication and activation of mitogen-activated protein kinases by cyanobacterial extracts--indications of novel tumor-promoting cyanotoxins? (2010), Toxicon, 55, 126-134.
[Faugaret 2009] Faugaret, D.; Dauba, A.; Baron, C.; Velge-Roussel, F.; Lebranchu, Y. Mycophenolic acid inhibits p38 mitogen-activated protein kinase in human monocyte-derived dendritic cells stimulated by lipopolysaccharide (2009), Transplant. Proc., 41, 698-699.
[Xiao 2015] Xiao, Y.; Warner, L.R.; Latham, M.P.; Ahn, N.G.; Pardi, A. Structure-based assignment of Ile, Leu, and Val methyl groups in the active and inactive forms of the mitogen-activated protein kinase extracellular signal-regulated kinase 2 (2015), Biochemistry, 54, 4307-4319.
[Sakurai 2016] Sakurai, T.; Yoshiga, D.; Ariyoshi, W.; Okinaga, T.; Kiyomiya, H.; Furuta, J.; Yoshioka, I.; Tominaga, K.; Nishihara, T. Essential role of mitogen-activated protein kinases in IL-17A-induced MMP-3 expression in human synovial sarcoma cells (2016), BMC Res. Notes, 9, 68.
[Asif 2014] Asif, M.; Lakhwani, D.; Pathak, S.; Bhambhani, S.; Bag, S.; Trivedi, P. Genome-wide identification and expression analysis of the mitogen-activated protein kinase gene family from banana suggest involvement of specific members in different stages of fruit ripening (2014), Funct. Integr. Genomics, 14, 161-175.
[Kumar 2013] Kumar, G.; Zettl, H.; Page, R.; Peti, W. Structural basis for the regulation of the mitogen-activated protein (MAP) kinase p38alpha by the dual specificity phosphatase 16 MAP kinase binding domain in solution (2013), J. Biol. Chem., 288, 28347-28356.
[Ma 2014] Ma, B.; Wells, A. The mitogen-activated protein (MAP) kinases p38 and extracellular signal-regulated kinase (ERK) are involved in hepatocyte-mediated phenotypic switching in prostate cancer cells (2014), J. Biol. Chem., 289, 11153-11161.
[Beenstock 2014] Beenstock, J.; Ben-Yehuda, S.; Melamed, D.; Admon, A.; Livnah, O.; Ahn, N.; Engelberg, D. The p38beta mitogen-activated protein kinase possesses an intrinsic autophosphorylation activity, generated by a short region composed of the alpha-G helix and MAPK insert (2014), J. Biol. Chem., 289, 23546-23556.
[Bardwell 2015] Bardwell, A.J.; Bardwell, L. Two hydrophobic residues can determine the specificity of mitogen-activated protein kinase docking interactions (2015), J. Biol. Chem., 290, 26661-26674.
[Maisonneuve 2016] Maisonneuve, P.; Caillet-Saguy, C.; Vaney, M.; Bibi-Zainab, E.; Sawyer, K.; Raynal, B.; Haouz, A.; Delepierre, M.; Lafon, M.; Cordier, F.; Wolff, N. Molecular basis of the interaction of the human protein tyrosine phosphatase non-receptor type 4 (PTPN4) with the mitogen-activated protein kinase p38gamma (2016), J. Biol. Chem., 291, 16699-16708.
[Andrusiak 2016] Andrusiak, M.G.; Jin, Y. Context specificity of stress-activated mitogen-activated protein (MAP) kinase signaling: the story as told by Caenorhabditis elegans (2016), J. Biol. Chem., 291, 7796-7804.
[Han 2014] Han, S.; Wang, C.; Wang, W.; Jiang, J. Mitogen-activated protein kinase 6 controls root growth in Arabidopsis by modulating Ca2+-based Na+ flux in root cell under salt stress (2014), J. Plant Physiol., 171, 26-34.
[Choi 2015] Choi, Y.H.; Yang, D.J.; Kulkarni, A.; Moh, S.H.; Kim, K.W. Mycosporine-like amino acids promote wound healing through focal adhesion kinase (FAK) and mitogen-activated protein kinases (MAP kinases) signaling pathway in keratinocytes (2015), Mar. Drugs, 13, 7055-7066.
[Kohoutova 2015] Kohoutova, L.; Kourova, H.; Nagy, S.K.; Volc, J.; Halada, P.; Meszaros, T.; Meskiene, I.; Boegre, L.; Binarova, P. The Arabidopsis mitogen-activated protein kinase 6 is associated with gamma-tubulin on microtubules, phosphorylates EB1c and maintains spindle orientation under nitrosative stress (2015), New Phytol., 207, 1061-1074.
[Kang 2015] Kang, S.; Yang, F.; Li, L.; Chen, H.; Chen, S.; Zhang, J. The Arabidopsis transcription factor brassinosteroid insensitive1-ethyl methanesulfonate-suppressor1 is a direct substrate of mitogen-activated protein kinase6 and regulates immunity (2015), Plant Physiol., 167, 1076-1086.
[Ni 2015] Ni, H.; Sheng, X.; Cui, X.; Gu, M.; Liu, Y.; Qi, X.; Xing, S.; Guo, Y. Epidermal growth factor-mediated mitogen-activated protein kinase3/1 pathway is conducive to in vitro maturation of sheep oocytes (2015), PLoS ONE, 10, e0120418.
[Ding 2015] Ding, Z.; Li, M.; Sun, F.; Xi, P.; Sun, L.; Zhang, L.; Jiang, Z. Mitogen-activated protein kinases are associated with the regulation of physiological traits and virulence in Fusarium oxysporum f. sp. cubense (2015), PLoS ONE, 10, e0122634.
[Leng 2015] Leng, Y.; Zhong, S. The role of Mitogen-Activated Protein (MAP) kinase signaling components in the fungal development, stress response and virulence of the fungal cereal pathogen Bipolaris sorokiniana (2015), PLoS ONE, 10, e0128291.
[Zhang 2018] Zhang, H.; Ou, Z.; Xu, M.; Huang, X.; Liu, W.; Shi, Y.; He, M. Molecular cloning and characterization of a putative mitogen-activated protein kinase (Erk1/2) gene Involvement in mantle immunity of Pinctada fucata (2018), Fish Shellfish Immunol., 80, 63-70 .
[Ge 2016] Ge, Y.; Xiang, Q.; Wagner, C.; Zhang, D.; Xie, Z.; Staehelin, C. The type 3 effector NopL of Sinorhizobium sp. strain NGR234 is a mitogen-activated protein kinase substrate (2016), J. Exp. Bot., 67, 2483-2494 .
[Naidu 2016] Naidu, S.; Sutherland, C.; Zhang, Y.; Risco, A.; de la Vega, L.; Caunt, C.; Hastie, C.; Lamont, D.; Torrente, L.; Chowdhry, S.; Benjamin, I.; Keyse, S.; Cuenda, A.; Dinkova-Kostovaa, A. Heat shock factor 1 is a substrate for p38 mitogen-activated protein kinases (2016), Mol. Cell. Biol., 36, 2403-2417 .
[Rayapuram 2018] Rayapuram, N.; Bigeard, J.; Alhoraibi, H.; Bonhomme, L.; Hesse, A.; Vinh, J.; Hirt, H.; Pflieger, D. Quantitative phosphoproteomic analysis reveals shared and specific targets of Arabidopsis mitogen-activated protein kinases (MAPKs) MPK3, MPK4, and MPK6 (2018), Mol. Cell. Proteomics, 17, 61-80 .
[Qin 2018] Qin, W.; Li, S.; Miao, Y.; Shi, Q.; Wang, Y.; Li, J.; Chen, Z.; Wang, J.; Ling, C. Triptolide induces mitochondrial apoptosis through modulating dual specificity phosphatase 1/mitogen-activated protein kinases cascade in osteosarcoma cells (2018), Neoplasma, 65, 21-33 .
[Chen 2018] Chen, L.; Yang, D.; Zhang, Y.; Wu, L.; Zhang, Y.; Ye, L.; Pan, C.; He, Y.; Huang, L.; Ruan, Y.L.; Lu, G. Evidence for a specific and critical role of mitogen-activated protein kinase 20 in uni-to-binucleate transition of microgametogenesis in tomato (2018), New Phytol., 219, 176-194 .